Enzyme: TTBK2
Organism: Homo sapiens
Modification: phosphorylation
Protein name: Tau-tubulin kinase 2

Substrates and sites (the sources may list a subunit or partner of the modifying enzyme):
1. APC: Ser1279 [HPRD, PhosphoSite, phosphoELM]; Ser1392 [HPRD, PhosphoSite, phosphoELM]
2. BID: Thr105 [HPRD, PhosphoSite, phosphoELM]; Ser110 [HPRD, phosphoELM]
3. CDK5: Ser159 [HPRD, PhosphoSite, phosphoELM]
4. CEP83: Ser698 [PhosphoSite]
5. CSNK1E: Ser323 [HPRD, PhosphoSite, phosphoELM]; Thr325 [HPRD, PhosphoSite, phosphoELM]; Thr334 [HPRD, PhosphoSite, phosphoELM]; Thr337 [HPRD, PhosphoSite, phosphoELM]; Ser368 [HPRD, PhosphoSite, phosphoELM]; Ser405 [HPRD, PhosphoSite, phosphoELM]; Thr407 [HPRD, PhosphoSite, phosphoELM]; Ser408 [HPRD, PhosphoSite, phosphoELM]
6. CTNNB1: Ser45 [HPRD, PhosphoSite, phosphoELM]
7. KIF2A: Ser135 [PhosphoSite, REACH, RLIMS-P, SIGNOR, Sparser; PMID 26323690, 30532139]
8. NFATC3: Thr204 [HPRD, PhosphoSite, phosphoELM]; Ser207 [HPRD, PhosphoSite, phosphoELM]; Thr210 [HPRD, PhosphoSite, phosphoELM]; Ser211 [HPRD, PhosphoSite, phosphoELM]; Ser215 [HPRD, PhosphoSite, phosphoELM]
9. PSEN2: Ser7 [HPRD, PhosphoSite, phosphoELM]; Ser9 [HPRD, PhosphoSite, phosphoELM]; Ser19 [HPRD, PhosphoSite, phosphoELM]
10. SLC18A2: Ser511 [HPRD, PhosphoSite, phosphoELM]; Ser513 [HPRD, PhosphoSite, phosphoELM]
11. SV2A: Ser42 [PhosphoSite]; Ser45 [PhosphoSite]; Ser47 [PhosphoSite]; Ser80 [PhosphoSite]; Ser81 [PhosphoSite]; Thr84 [PhosphoSite]
12. TP53: Thr18 [HPRD, PhosphoSite, phosphoELM]
13. YWHAQ: Ser232 [HPRD, PhosphoSite, phosphoELM]